Operon: rssAB
Species: Escherichia coli K-12 MG1655
Database: RegulonDB 14.5
Location: 1289245-1291255, forward strand
Promoter sequences: the transcription start is the capital letter

Genes in order:
1. rssA (b1234): putative patatin-like phospholipase RssA
2. rssB (b1235): regulator of RpoS

Transcription units:
- rssB, from promoter rssBp (sigma38), start -22 from rssB, sequence ttatctacacttaagttaattctgacaggcgcaggtggcaatagcatgccactattgagtAaagccagtcaggggagagaa; activated by ppGpp. Weak evidence, PMID 11566997.
- rssA, rssB, from promoter rssAp (sigma38), start -139 from rssA, sequence atcaggtgcaaccttttcaccagacacataagggtggcaacataggctatactcgacagcActaccacagggacaaagctg. Strong evidence, PMID 11566997.
